microRNA: hsa-miR-5588-3p
Species: Homo sapiens
Database: miRTarBase
Content: experimentally tested microRNA to target interactions; genes are those of the organism named

Weak evidence from HITS-CLIP, PMID 19536157 (2):
TGFBI, SNU13

Weak evidence from HITS-CLIP, PMID 23313552 (18):
- WDR73 (WD repeat domain 73)
- SLX4IP (SLX4 interacting protein)
- NDUFS5 (NADH:ubiquinone oxidoreductase subunit S5)
- NEK9 (NIMA related kinase 9)
- TXNDC16 (thioredoxin domain containing 16)
- MED16 (mediator complex subunit 16)
- ZSWIM1 (zinc finger SWIM-type containing 1)
- OR51E2 (olfactory receptor family 51 subfamily E member 2)
- PLA2G4A (phospholipase A2 group IVA)
- ZBTB8B (zinc finger and BTB domain containing 8B)
- SLC24A4 (solute carrier family 24 member 4)
- SHOC2 (SHOC2 leucine rich repeat scaffold protein)
- SLC16A9 (solute carrier family 16 member 9)
- DHODH (dihydroorotate dehydrogenase (quinone))
- BPNT1 (3'(2'), 5'-bisphosphate nucleotidase 1)
- POPDC1 (popeye domain cAMP effector 1)
- APAF1 (apoptotic peptidase activating factor 1)
- NOTO (notochord homeobox)

Weak evidence from HITS-CLIP, PMID 23824327 (38):
ALG9, ARL5A, B3GNT7, CBX5, CDH7, CORO2A, CYB561A3, DARS2, ELP6, ERCC6L, FGFBP3, FZD4, FZD8, GLRX2, HEXA, IKZF2, KDELR1, KLHL23, LY6G5B, MGAM, MRPS16, NCKAP5, PNO1, PTCHD1, RASGRP3,
RBM12B, SEMA7A, SHOX, SLC16A4, TLCD2, TTC28, TVP23C, UBE2N, ULBP3, WDR13, YIPF4, ZNF451, ZWINT

Weak evidence from HITS-CLIP, PMID 27418678 (2):
MARVELD2, STX4

Weak evidence from HITS-CLIP, PMID 28735896 (2):
- TIPIN (TIMELESS interacting protein)
- WHAMM (WASP homolog associated with actin, golgi membranes and microtubules)

Weak evidence from PAR-CLIP, HITS-CLIP, PMID 21572407 (1):
SOWAHC

Weak evidence from PAR-CLIP, PMID 20371350 (7):
MLLT10, KLHL15, UBE2V1, PEDS1-UBE2V1, RPL37, UQCC6, PEDS1

Weak evidence from PAR-CLIP, PMID 21572407 (7):
CD3D, DUSP3, HSPA1B, KLF17, LRIF1, MTHFD2, PNRC2

Weak evidence from PAR-CLIP, PMID 22012620 (4):
CALHM5, EXOC6B, MRTFB, RAB41

Weak evidence from PAR-CLIP, PMID 22100165 (1):
SMYD2

Weak evidence from PAR-CLIP, PMID 22291592 (1):
INO80D

Weak evidence from PAR-CLIP, PMID 23446348 (4):
YY1, TNPO3, AVL9, BTBD19

Weak evidence from PAR-CLIP, PMID 23592263 (3):
- ZFHX3 (zinc finger homeobox 3)
- ZNF354B (zinc finger protein 354B)
- REL (REL proto-oncogene, NF-kB subunit)

Weak evidence from PAR-CLIP, PMID 23708386 (2):
C2CD4B STAC2

Weak evidence from PAR-CLIP, PMID 24398324 (1):
L2HGDH

Weak evidence from PAR-CLIP, PMID 26701625 (6):
ADGRG1, ATG9A, MAOB, PODXL, SETD1B, ZC3H7B

Weak evidence from PAR-CLIP, PMID 27292025 (7):
- VWCE (von Willebrand factor C and EGF domains)
- TMBIM6 (transmembrane BAX inhibitor motif containing 6)
- RPL14 (ribosomal protein L14)
- RPL41 (ribosomal protein L41)
- C3orf52 (chromosome 3 open reading frame 52)
- PNPLA7 (patatin like domain 7, lysophospholipase)
- NDUFS7 (NADH:ubiquinone oxidoreductase core subunit S7)
